en1a (ZFIN:ZDB-GENE-980526-216)
GO-CAM causal activity model. Organism: Danio rerio.

Annotated activities:
- en1a acts causally upstream of or within axonogenesis involved in innervation [PMID 28807781]